Automatic matches of the figure's words to Homo sapiens gene names (unchecked): LEPR, LIF, STAT3, RAC1, SOCS3, RPN2, CEBPA, MIR224, CTNNB1, WNT4

Caption: Jak2/STAT3 signal network negatively regulates osteogenic differentiation. JAK/STAT3 mediated signaling pathway and interlinked network that negatively regulation of osteogenesis via regulating activations of JAK and/or STAT3, a complicated and stimulator-specific role of STAT3 were indicated and marked with event-specific colored line or arrows. Ending with red bars indicate inhibition or downregulation, arrows indicate positive stimulation or upregulation
Paper: STAT3-mediated osteogenesis and osteoclastogenesis in osteoporosis. Xiaoli Hou, et al. Cell Commun Signal. 2022;20:112. PMC9310501, F3
Pathway figure: STAT3-mediated osteogenesis and osteoclastogenesis in osteoporosis
